Peptidoglycan recycling in Klebsiella pneumoniae subsp. pneumoniae (strain ATCC 700721 / MGH 78578)

Class: Cell wall biogenesis

Member: Anhydro-N-acetylmuramic acid kinase, gene anmK (KPN78578_19480), UniProt A6T9Y8, EC 2.7.1.170
  1,6-anhydro-N-acetyl-beta-muramate + ATP + H2O = N-acetyl-D-muramate 6-phosphate + ADP + H(+) [RHEA:24952]
  Function: Catalyzes the specific phosphorylation of 1,6-anhydro-N-acetylmuramic acid (anhMurNAc) with the simultaneous cleavage of the 1,6-anhydro ring, generating MurNAc-6-P. Is required for the utilization of anhMurNAc either imported from the medium or derived from its own cell wall murein, and thus plays a role in cell wall recycling.
  Evidence for the pathway: by sequence model
